nicotinic acetylcholine receptor α7 subunit
Class: ligand-gated ion channel
Family: Nicotinic acetylcholine receptors  (nACh)
Genes: human CHRNA7; mouse Chrna7; rat Chrna7

Ligands:
1. Approved drug: ivermectin (allosteric modulator, positive; pEC50 5.1; human; PMID 9463487)
2. Approved drug: atracurium (antagonist; pIC50 7.9-8.2; human; PMID 16931985)
3. Approved drug: mecamylamine (channel blocker, non-selective; pIC50 4.8; human; (α7)5)
4. 4BP-TQS (agonist, full agonist, selective; human; allosteric; PMID 21436053)
5. 4OH-GTS-21 (agonist; pKi 6.4; rat; PMID 21986237)
6. A-582941 (agonist, full agonist, selective; human; (α7)5; PMID 17898229)
7. AQW051 (agonist, selective; pKi 7.6; human; [125I]α- bungarotoxin binding assay)
8. AZD0328 (agonist, full agonist; pKi 8.5; human; PMID 21919481)
9. GTS-21 (agonist, selective; pKi 6.7; rat; PMID 15801858)
10. NS6740 (agonist; pKi 9.0; rat; PMID 19845675)
11. PHA-543613 (agonist, full agonist, selective; human; (α7)5; PMID 16821801)
12. PHA-709829 (agonist, full agonist, selective; human; (α7)5; PMID 18490160)
13. PNU-282987 (agonist, full agonist, selective; human; (α7)5; PMID 15715459)
14. PSAB-OFP (agonist, full agonist, selective; pEC50 5.7; human; PMID 12354563)
15. [3H]A-585539 (agonist, full agonist; pKd 10.1; human; native α7; PMID 17959745)
16. [3H]AZ11637326 (agonist, full agonist; pKd 9.6; human; (α7)5; PMID 20674564)
17. [3H]epibatidine (agonist, full agonist; pKd 12.2; human; (α7)5)
18. bradanicline (agonist, full agonist, selective; human; (α7)5; PMID 19482012)
19. encenicline (agonist, partial agonist, selective; pKi 8.4; human; PMID 15293871, 21919481)
20. soclenicant (agonist, negative; pIC50 5.8; human; PMID 38185416)
21. A-867744 (allosteric modulator, positive, non-selective; human; (α7)5:Type 2; also blocks α3β4 and α4β2; PMID 19389923)
22. BNC375 (allosteric modulator, positive, selective; pEC50 5.7; rat; PMID 31097995)
23. BNC375 (allosteric modulator, positive, selective; pEC50 5.6; human; PMID 32094294)
24. JNJ1930942 (allosteric modulator, positive, selective; human; (α7)5:Type 1/2; PMID 21084390)
25. LY2087101 (allosteric modulator, positive, non-selective; human; (α7)5:Type 1; PMID 16738207)
26. NS1738 (allosteric modulator, positive, non-selective; human; (α7)5:Type 1; also blocks α3β4 and α4β2; PMID 17625074)
27. PNU-120596 (allosteric modulator, positive, selective; human; (α7)5:Type 2; PMID 15858066)
28. α-bungarotoxin (antagonist, selective; human; (α7)5)
29. α-conotoxin ArIB (antagonist, selective; human; (α7)5)
30. α-conotoxin ImI (antagonist, selective; human; (α7)5)
31. [125I]α-bungarotoxin (antagonist, selective; pKd 8.3-9.1; human; (α7)5)
32. [3H]α-bungarotoxin (antagonist, selective; pKd 8.3-9.1; human; (α7)5)
33. [3H]methyllycaconitine (antagonist; pKd 8.7; rat; native α7*)
34. methyllycaconitine (antagonist, selective; human; (α7)5)

Rank order of potency: (α7)5: DHβE (IC50 = 8 - 20 μM); (α7)5: tubocurarine (IC50 = 3.1 μM) (None)